Reaction: 13-desoxyterpendole I,NADPH:oxygen oxidoreductase
KEGG reaction R10366

## Equation
13-Desoxyterpendole I + NADPH + H+ + Oxygen <=> Terpendole I + NADP+ + H2O

## Compounds
- H2O (C00001, H2O)
- NADPH (C00005, C21H30N7O17P3)
- NADP+ (C00006, C21H29N7O17P3)
- Oxygen (C00007, O2)
- H+ (C00080, H)
- 13-Desoxyterpendole I (C20542, C27H35NO4)
- Terpendole I (C20543, C27H35NO5)

## Substrate-product pairs
- NADPH / NADP+ (RC00001)
- 13-Desoxyterpendole I / Terpendole I (RC03142)

## Pathways
- Indole diterpene alkaloid biosynthesis (map00403)
- Biosynthesis of secondary metabolites (map01110)

## Enzymes
- (EC 1.14.13.-)

## Orthologs
- cytochrome P450 monooxygenase (LTMQ, TERQ, K18393)

## Comment
- cytochrome P450 monooxygenase, TerQ
